UMP biosynthesis via de novo pathway in Bifidobacterium longum (strain DJO10A)

Class: Pyrimidine metabolism

Sub-pathway: (S)-dihydroorotate from bicarbonate
Step 1 of 3: Carbamoyl phosphate synthase small chain, gene carA (BLD_0084), UniProt B3DQ31, EC 6.3.5.5
  hydrogencarbonate + L-glutamine + 2 ATP + H2O = carbamoyl phosphate + L-glutamate + 2 ADP + phosphate + 2 H(+) [RHEA:18633]
  L-glutamine + H2O = L-glutamate + NH4(+) [RHEA:15889]
  Evidence for the pathway: by sequence model
Step 1 of 3: Carbamoyl phosphate synthase large chain, gene carB (BLD_0085), UniProt B3DQ32, EC 6.3.4.16, 6.3.5.5
  hydrogencarbonate + L-glutamine + 2 ATP + H2O = carbamoyl phosphate + L-glutamate + 2 ADP + phosphate + 2 H(+) [RHEA:18633]
  hydrogencarbonate + NH4(+) + 2 ATP = carbamoyl phosphate + 2 ADP + phosphate + 2 H(+) [RHEA:18029]
  Cofactors: Mg(2+), Mn(2+)
  Function: Large subunit of the glutamine-dependent carbamoyl phosphate synthetase (CPSase). CPSase catalyzes the formation of carbamoyl phosphate from the ammonia moiety of glutamine, carbonate, and phosphate donated by ATP, constituting the first step of 2 biosynthetic pathways, one leading to arginine and/or urea and the other to pyrimidine nucleotides. The large subunit (synthetase) binds the substrates ammonia (free or transferred from glutamine from the small subunit), hydrogencarbonate and ATP and carries out an ATP-coupled ligase reaction, activating hydrogencarbonate by forming carboxy phosphate which reacts with ammonia to form carbamoyl phosphate.
  Evidence for the pathway: by sequence model
Step 2 of 3: Aspartate carbamoyltransferase catalytic subunit, gene pyrB (BLD_0534), UniProt B3DS61, EC 2.1.3.2
  carbamoyl phosphate + L-aspartate = N-carbamoyl-L-aspartate + phosphate + H(+) [RHEA:20013]
  Function: Catalyzes the condensation of carbamoyl phosphate and aspartate to form carbamoyl aspartate and inorganic phosphate, the committed step in the de novo pyrimidine nucleotide biosynthesis pathway.
  Evidence for the pathway: by sequence model

Sub-pathway: UMP from orotate
Step 1 of 2: Orotate phosphoribosyltransferase, gene pyrE (BLD_0528), UniProt B3DS55, EC 2.4.2.10
  orotidine 5'-phosphate + diphosphate = orotate + 5-phospho-alpha-D-ribose 1-diphosphate [RHEA:10380]
  Cofactors: Mg(2+)
  Function: Catalyzes the transfer of a ribosyl phosphate group from 5-phosphoribose 1-diphosphate to orotate, leading to the formation of orotidine monophosphate (OMP).
  Evidence for the pathway: by sequence model
